Regulator: PREB (prolactin regulatory element binding)
Species: Homo sapiens
Database: CollecTRI2
Regulator class: DNA-binding transcription factor
Content: signed links from curated resources and from text mining of abstracts (ExTRI2); counts in brackets are statements of an increase or a decrease

Activated targets (12):
- ABCA1 (ATP binding cassette subfamily A member 1): ExTRI2, NTNU Curated (13 up, 0 down); PMID 20643408, 21521937, 32180556
- ADIPOR2 (adiponectin receptor 2): ExTRI2; PMID 27914036
- CCL2 (C-C motif chemokine ligand 2): ExTRI2, TRRUST, CytReg, NTNU Curated (5 up, 0 down); PMID 19426980
- CD2 (CD2 molecule): ExTRI2; PMID 16709846
- CD22 (CD22 molecule): ExTRI2; PMID 16709846
- COL7A1 (collagen type VII alpha 1 chain): ExTRI2; PMID 25202031
- CXCR4 (C-X-C motif chemokine receptor 4): ExTRI2; PMID 30158115
- CYP11B1 (cytochrome P450 family 11 subfamily B member 1): ExTRI2; PMID 18801336
- GCK (glucokinase): ExTRI2 (3 up, 0 down); PMID 19267880
- PRL (prolactin): ExTRI2, TRRUST, NTNU Curated (5 up, 4 down); PMID 20411477, 19267880, 10194769, 29601978, 18755803, 20643408, 16752178, 27914036 and 3 more
- SAR1A (secretion associated Ras related GTPase 1A): ExTRI2 (3 up, 0 down); PMID 28515233, 27170179, 34358462
- SCARB1 (scavenger receptor class B member 1): ExTRI2 (2 up, 0 down); PMID 18755803

Repressed targets (3):
- ADIPOQ (adiponectin, C1Q and collagen domain containing): ExTRI2, NTNU Curated (0 up, 4 down); PMID 19382911, 27914036
- PTK2 (protein tyrosine kinase 2): ExTRI2; PMID 30158115
- IL7 (interleukin 7): ExTRI2; PMID 30158115

Targets with no sign in the literature, given a positive sign by the database's default rules (1):
- HMX1 (H6 family homeobox 1): ExTRI2; PMID 10704286
